Reaction: 71-dihydroxychlorophyllide a (MNXM1096775) + NADP(+) (MNXM5) + H2O (WATER) = H(+) (MNXM1) + 71-hydroxychlorophyllide a (MNXM728192) + O2 (MNXM735438) + NADPH (MNXM738702)
Mass and charge balanced.

The same reaction in each source database:
- MetaCyc: 71-hydroxychlorophyllide a + dioxygen + NADPH + H+ => 71-dihydroxychlorophyllide a + H2O + NADP+

Names: chlorophyllide-a:oxygen 71-oxidoreductase

Source identifiers: MetaCyc RXN-7677
MetaNetX MNXR150179
